Variant: H3-3A mutation
KEGG variant 3020v1, Homo sapiens
Type: Loss of function
Gene: H3-3A  histone H3.3

## Variations
- mutations; OmimVar: 601128

## Networks
- Epigenetic regulation by Polycomb complexes (nt06523)

## Diseases
- Bryant-Li-Bhoj neurodevelopmental syndrome (H02617)

## References
- Bryant L et al. Histone H3.3 beyond cancer: Germline mutations in Histone 3 Family 3A and 3B cause a previously unidentified neurodegenerative disorder in 46 patients. Sci Adv 6:6/49/eabc9207 (2020) doi:10.1126/sciadv.abc9207
